MARVELD2: innate immunity interactions
Curated in InnateDB. Organism: Homo sapiens.

- MARVELD2 interacts with ELAVL1 (physical association; MARVELD2 rna). anti bait coimmunoprecipitation, epithelial cell, cervical cancer cell line, PMID 19322201